Organism: Homo sapiens

Steps (the source gives no order; links and order are inferred where one step's product is used by another):

(1) Complex assembly
Inputs: 2 Insulin [extracellular region] + Insulin Ra/Insulin Ra/Insulin Rb/Insulin Rb
Outputs: Insulin/Insulin/Insulin Ra/Insulin Ra/Insulin Rb/Insulin Rb
Where:
  Insulin Ra/Insulin Ra/Insulin Rb/Insulin Rb = complex of 4 Insulin R (INSR)
  Insulin/Insulin/Insulin Ra/Insulin Ra/Insulin Rb/Insulin Rb = complex of 2 Insulin, 4 Insulin R (INSR)
Followed by: step 2, step 10

(2)
Inputs: IRS-1 (IRS1)
Outputs: IRS-1 (IRS1) {active}
Enzyme or catalyst: Insulin/Insulin/Insulin Ra/Insulin Ra/Insulin Rb/Insulin Rb
Followed by: step 3, step 6, step 7

(3)
Inputs: PI3K
Outputs: PI3K {active}
Enzyme or catalyst: IRS-1 (IRS1) {active}
Where:
  PI3K = complex of PI3K regulatory subunit polypeptide 1 (PIK3R1), phosphatidylinositol-4,5-bisphosphate 3-kinase (PIK3CA)
  PI3K {active} = complex of PI3K regulatory subunit polypeptide 1 (PIK3R1), phosphatidylinositol-4,5-bisphosphate 3-kinase (PIK3CA)
Followed by: step 4

(4)
Inputs: PIP2
Outputs: PIP3
Enzyme or catalyst: PI3K {active}
Followed by: step 5

(5)
Inputs: GLUT4 (SLC2A14)
Outputs: GLUT4 (SLC2A14) {active}
Enzyme or catalyst: PIP3

(6)
Inputs: SHP-2 (PTPN11)
Outputs: SHP-2 (PTPN11) {active}
Enzyme or catalyst: IRS-1 (IRS1) {active}
Followed by: step 8

(7)
Inputs: GRB2
Outputs: GRB2 {active}
Enzyme or catalyst: IRS-1 (IRS1) {active}
Followed by: step 8

(8) Complex assembly
Inputs: Sos1 + SHP-2 (PTPN11) {active} + GRB2 {active}
Outputs: SHP-2/GRB2/SOS-1 {active}
Where:
  SHP-2/GRB2/SOS-1 {active} = complex of GRB2, Sos1, SHP-2 (PTPN11)
Followed by: step 9

(9)
Inputs: RAS (HRAS) + guanosine 5`-triphosphate
Outputs: RAS (HRAS) {active} + nucleoside diphosphate
Enzyme or catalyst: SHP-2/GRB2/SOS-1 {active}

(10)
Inputs: SHC/GRB2/SOS-1
Outputs: SHC/GRB2/SOS-1 {active}
Enzyme or catalyst: Insulin/Insulin/Insulin Ra/Insulin Ra/Insulin Rb/Insulin Rb
Where:
  SHC/GRB2/SOS-1 = complex of GRB2, SHC (SHC1), Sos1
  SHC/GRB2/SOS-1 {active} = complex of GRB2, SHC (SHC1), Sos1
Followed by: step 11

(11)
Inputs: RAS (HRAS) + guanosine 5`-triphosphate
Outputs: RAS (HRAS) {active} + nucleoside diphosphate
Enzyme or catalyst: SHC/GRB2/SOS-1 {active}

Participating genes (11): GRB2, HRAS, INS, INSR, IRS1, PIK3CA, PIK3R1, PTPN11, SHC1, SLC2A14, SOS1

Pathway: insulin signaling pathway
BioCarta (as imported by the Pathway Interaction Database) insulinpathway